A lipid-related gene of Macaca mulatta (LIPID MAPS Proteome Database).

Similarity: Belongs to the short-chain dehydrogenases/reductases (SDR) family.
KEGG pathways: Metabolic pathways; Retinol metabolism
GO function: retinol dehydrogenase activity (IEA)
GO process: retinol metabolic process (IEA)
GO component: intracellular (IEA)
Domains: Glucose/ribitol dehydrogenase; NAD(P)-binding domain; Short-chain dehydrogenase/reductase SDR

This is RDH12, retinol dehydrogenase 12 (all-trans/9-cis/11-cis) (Macaca mulatta).